beta-D-Glucose 1-phosphate 1,6-phosphomutase
KEGG reaction R02728

Equation
beta-D-Glucose 1-phosphate <=> beta-D-Glucose 6-phosphate

Compounds
- beta-D-Glucose 1-phosphate (C00663, C6H13O9P)
- beta-D-Glucose 6-phosphate (C01172, C6H13O9P)

Substrate-product pairs
- beta-D-Glucose 1-phosphate / beta-D-Glucose 6-phosphate (RC00408)

Enzymes
- beta-phosphoglucomutase (EC 5.4.2.6)

Orthologs
- beta-phosphoglucomutase (pgmB, K01838): E. coli ycjU

Cross-references
- RHEA: 20116
